BABAM1
Organism: Homo sapiens
Identifier: Q9NWV8
Protein name: BRISC and BRCA1-A complex member 1

Regulation collected from pathway and interaction resources:
- AKT1 (RAC-alpha serine/threonine-protein kinase) acts on BABAM1 [PhosphoSite, Sparser, iPTMnet; PMID 26027929]
- AR (Androgen receptor) regulates transcription of BABAM1 [HTRIdb; PMID 20610535]
- Phosphorylation at Ser29 by AKT1 [PhosphoSite, Sparser; PMID 26027929]
- Binding partners, no direction known: BABAM2 [BioGRID, HINT, HPRD, InnateDB, IntAct, SPIKE; PMID 28009280, 17353931, 19261746, 19261748, 19615732, 21282113, 31253574, 33961781, 37398436, 16189514, 31515488]; BRCC3 [HINT, SPIKE; PMID 19615732, 20032457, 33961781]; TNKS2 [ELM, HINT, IntAct, LMPID, Lit-BM-17; PMID 22153077, 33961781, 26186194]; TRIM27 [HuRI, IntAct; PMID 25416956, 31515488, 32296183]

Intercellular roles and location: intracellular